# NOD1
Organism: Homo sapiens

Complexes listed under this subunit:
NOD1 homodimer complex: NOD1 x2 [CORUM, PDB; PMID 18186648; PDB:2nz7, PDB:4e9m]